hydroperoxy icosatetraenoate dehydratase
Rhea reaction RHEA:55556

Enzyme classification: EC 4.2.1.152, hydroperoxy icosatetraenoate dehydratase
Equation: a hydroperoxyeicosatetraenoate = an oxoeicosatetraenoate + H2O
Participants:
- a hydroperoxyeicosatetraenoate [HPETE anion]: CHEBI:59720; formula C20H31O4, charge -1
- an oxoeicosatetraenoate [oxo-ETE anion]: CHEBI:131859; formula C20H29O3, charge -1
- H2O [water]: CHEBI:15377; formula H2O, charge 0; SMILES O
Status: approved, chemically balanced.
Gene Ontology function: GO:0106256 hydroperoxy icosatetraenoate dehydratase activity
Cross-references: KEGG R10761; MetaCyc RXN-14946
General form of 7 reaction(s):
- (8S)-hydroperoxy-(5Z,9E,11Z,14Z)-eicosatetraenoate = 8-oxo-(5Z,9E,11Z,14Z)-eicosatetraenoate + H2O (RHEA:37927)
- (8R)-hydroperoxy-(5Z,9E,11Z,14Z)-eicosatetraenoate = 8-oxo-(5Z,9E,11Z,14Z)-eicosatetraenoate + H2O (RHEA:37935)
- (12R)-hydroperoxy-(5Z,8Z,10E,14Z)-eicosatetraenoate = 12-oxo-(5Z,8Z,10E,14Z)-eicosatetraenoate + H2O (RHEA:37943)
- (12S)-hydroperoxy-(5Z,8Z,10E,14Z)-eicosatetraenoate = 12-oxo-(5Z,8Z,10E,14Z)-eicosatetraenoate + H2O (RHEA:37947)
- (5S)-hydroperoxy-(6E,8Z,11Z,14Z)-eicosatetraenoate = 5-oxo-(6E,8Z,11Z,14Z)-eicosatetraenoate + H2O (RHEA:48632)
- (15S)-hydroperoxy-(5Z,8Z,11Z,13E)-eicosatetraenoate = 15-oxo-(5Z,8Z,11Z,13E)-eicosatetraenoate + H2O (RHEA:48636)
- (15R)-hydroperoxy-(5Z,8Z,11Z,13E)-eicosatetraenoate = 15-oxo-(5Z,8Z,11Z,13E)-eicosatetraenoate + H2O (RHEA:50152)

Enzymes curated in Swiss-Prot (14 proteins, 7 organisms):
- Homo sapiens (Human): TBXAS1, Thromboxane-A synthase (P24557; physiological direction left-to-right; experimental; PMID:17459323); PTGIS, Prostacyclin synthase (Q16647; physiological direction left-to-right; experimental; PMID:17459323); ALOXE3, Hydroperoxide isomerase ALOXE3 (Q9BYJ1; physiological direction left-to-right; experimental; PMID:12881489)
- Mus musculus (Mouse): Ptgis, Prostacyclin synthase (O35074; physiological direction left-to-right; by similarity); Tbxas1, Thromboxane-A synthase (P36423; physiological direction left-to-right; by similarity); Aloxe3, Hydroperoxide isomerase ALOXE3 (Q9WV07; physiological direction left-to-right; experimental; PMID:17045234)
- Bos taurus (Bovine): PTGIS, Prostacyclin synthase (Q29626; physiological direction left-to-right; by similarity); TBXAS1, Thromboxane-A synthase (Q2KIG5; physiological direction left-to-right; by similarity)
- Danio rerio (Zebrafish) (Brachydanio rerio): ptgis, Prostacyclin synthase (F1RE08; physiological direction left-to-right; by similarity)
- Macaca fascicularis (Crab-eating macaque) (Cynomolgus monkey): TBXAS1, Thromboxane-A synthase (Q2PG45; physiological direction left-to-right; by similarity)
- Rattus norvegicus (Rat): Aloxe3, Hydroperoxide isomerase ALOXE3 (D3ZKX9; physiological direction left-to-right; by similarity); Tbxas1, Thromboxane-A synthase (P49430; physiological direction left-to-right; by similarity); Ptgis, Prostacyclin synthase (Q62969; physiological direction left-to-right; by similarity)
- Sus scrofa (Pig): TBXAS1, Thromboxane-A synthase (P47787; physiological direction left-to-right; by similarity)

Literature: PMID:21558561, PMID:17045234, PMID:12881489, PMID:20921226, PMID:20923767
